Possible Homo sapiens genes, matched automatically to the figure's text: CHMP4B, VPS4B, WNT5A, GSK3B, APC, CTNNB1

Caption: VPS4B affects tooth development‐related gene expression through Wnt/β‐catenin pathway. VPS4B regulation of CHMP4B stimulates Wnt5a, which associates with the receptor Frizzled and coreceptor LRP to trigger the Wnt signaling pathway. Wnt5a stimulates disheveled to inhibit GSK3β as well as prevent the phosphorylation of β‐catenin. Non‐phosphorylated β‐catenin induces the expression of related factors of odontoblast differentiation to further regulate root development
Paper: Dentin dysplasia type I—A dental disease with genetic heterogeneity. D Chen, et al. Oral Dis. 2019 Mar;25(2):439-446. PMC7818184, F4
Pathway figure: VPS4B affects tooth development‐related gene expression through Wnt/B‐catenin pathway
